OR4M1 (olfactory receptor, family 4, subfamily M, member 1)
Signalling relations curated in SPIKE. Organism: Homo sapiens.

Member of: Olfactory receptors-F4 (family)